Pathway figure: Race between Host Antiviral Innate Immunity and the Immune Evasion Strategies of Herpes Simplex Virus 1
Paper: The Race between Host Antiviral Innate Immunity and the Immune Evasion Strategies of Herpes Simplex Virus 1. Huifang Zhu, et al. Microbiol Mol Biol Rev. 2020 Dec;84(4):e00099-20. PMC7528619, F1
Automatic matches of the figure's words to Homo sapiens gene names (unchecked): MAVS, TBK1, IRF3, TLR3, TRAF3, TLR9, MYD88, TLR2, MAL, GGH, TRAF6, USP7, TLR4

Caption: HSV-1-mediated evasion of the RLR and TLR signaling pathway. TLRs are located at both the plasma membrane and endosomes. They sense different ligands like viral dsRNA, dsDNA, and glycoproteins; transduce signals through TRIF and MyD88; and then lead the activation of IRFs and NF-κB. RIG-I and MDA5 detect distinct RNA structures and signal through the adaptor protein MAVS protein to trigger IRF3 and NF-κB activation. The IFN-I and inflammatory cytokines are induced for antiviral immunity. HSV-1 proteins can hijack multiple steps downstream of RLR and TLR signaling pathways. Solid lines indicate confirmed interactions between adaptors and HSV-1 proteins. Dashed lines indicate uncertain interactions or that the underlying mechanism is unknown. CBP, CREB-binding protein; P, phosphate; U, ubiquitin.
